BABU_PPV-INFECTED_DN_DURING-RNA-VIRUSE_UP
Arabidopsis thaliana, PlantGSEA

Repressed during PPV infection but induced during infections of more than one positive sense RNA virus (Table S8 PubmedID:18613973)

Collection: Literature

Genes (22):
AT1G23710, AT1G65500, AT2G23090, AT4G27280, AT4G39670, BCB, BGL2, CAM2, CRK6, CYTC-2, EP3, ERF104, FUT4, GSTU4, HSFA2, PR5, PSK2, RHL41, RLP23, TRX5, WRKY21, XID
